Colitis
Organism: Homo sapiens
Source: DisGeNet, disease

Members (24):
ADAM17, ALOX5, GCG, GHRL, HMOX1, IFNG, IGF1, IL10, IL17A, IL1B, IL4, IL6, MADCAM1, MIF, MPO, NAMPT, NOS2, PTGS2, RELA, SIRT1, SRC, TIMP3, TNF, TST